Anticoagulants
Homo sapiens, Comparative Toxicogenomics Database, MeSH D000925

Interactions in context:
- CYP2C9 gene polymorphism affects the susceptibility to Anticoagulants (PMID 19715737)
